A pathway in Homo sapiens.

Steps of the pathway:
- PRICKLE1 binds ANK2 (PMID 36582832)
- ANK2 -> ANKB440 (ANK2) (Stabilizes)
- ANK2 -> ANKB220 (ANK2)
- ANK2 stimulates L1CAM (PMID 39631164)
- ANK2 -| Neuronal hyperexcitability (PMID 37428632)
- ANK2 binds ANK3 (PMID 29749636, 37195288)
- ANK2 stimulates SAD kinases (BRSK2:BRSK1 complex) (PMID 34936879)
- ANKB440 (ANK2) binds Axonal remodeling (PMID 32640013)
- ANKB440 (ANK2) binds SEMA3A (ankb440 stabilizes sema3a receptor complex which facilitates growth cone collapse in response to sema3a; PMID 39631164.)
- SEMA3A stimulates Growth cone collapse
- Growth cone collapse stimulates E/I balance
- E/I balance -| Neuronal hyperexcitability
- L1CAM modifies Axonal branching
- L1CAM modifies Synaptogenesis
- ANK3 stimulates AIS plasticity
- ANK3 stimulates KCNQ2
- ANK3 stimulates SCN5A (PMID 15579534)
- AIS plasticity -| Neuronal hyperexcitability (PMID 37195288)
- AIS plasticity stimulates Na+ channel functioning (PMID 29749636)
- Na+ channel functioning -| Neuronal hyperexcitability
- KCNQ2 stimulates KCNQ2 clustering
- KCNQ2 clustering -| Neuronal hyperexcitability
- SCN5A stimulates Na+ channel functioning
- PRRT2 [vesicle] binds SNAP25 [vesicle] (PMID 25194488)
- SNAP25 [vesicle] stimulates Synaptic vesicle release
- Synaptic vesicle release stimulates Neuronal firing
- Neuronal firing -| Neuronal hyperexcitability
- EIF2A => EIF2A (catalysed by EIF2AK3; PMID 32841895)
- EIF2A stimulates Neuronal apoptosis (PMID 32841895)
- EIF2A stimulates ATF4 [nucleus] (PMID 32841895)
- EIF2A stimulates UPR activation [endoplasmic reticulum] (PMID 32841895)
- ATF4 [nucleus] stimulates DDIT3 [nucleus]
- ATF4 [nucleus] stimulates Neuronal apoptosis (PMID 32841895)
- DDIT3 [nucleus] stimulates Axonal remodeling (PMID 32841895)
- DDIT3 [nucleus] stimulates Neuronal apoptosis (PMID 32841895)
- DDIT3 [nucleus] stimulates ER stress [endoplasmic reticulum] (PMID 32841895)
- ER stress [endoplasmic reticulum] stimulates UPR activation [endoplasmic reticulum] (PMID 32841895)
- UPR activation [endoplasmic reticulum] stimulates ER stress [endoplasmic reticulum] (PMID 32841895)
- UPR activation [endoplasmic reticulum] stimulates ATF6 [endoplasmic reticulum]
- ATF6 [endoplasmic reticulum] stimulates Neuronal excitability [endoplasmic reticulum]
- ATF6 [endoplasmic reticulum] stimulates Calcium imbalance [endoplasmic reticulum]
- CSNK2A2:CSNK2A1:CSNK2B complex stimulates ANK3 (PMID 29749636)
- SPTAN1 binds ANK3 (disruption of sptan1 impairs ais plasticity; PMID 29749636)
- MAPT => MAPT [mitochondria] (catalysed by SAD kinases (BRSK2:BRSK1 complex))
- MAPT [mitochondria] stimulates F-Actin stability [mitochondria]
- F-Actin stability [mitochondria] stimulates DNM1L [mitochondria]
- DNM1L [mitochondria] -| Hyperfusion [mitochondria]
- DNM1L [mitochondria] -| Mitochondrial fragmentation
- Mitochondrial fragmentation -| ROS formation [mitochondria] (PMID 39309002, 34936879.)
- Mitochondrial fragmentation stimulates ATP production (PMID 39309002, 34936879)
- Mitochondrial fragmentation binds Na/K-channel functioning (PMID 39309002)
- ROS formation [mitochondria] stimulates Oxidative stress [mitochondria] (PMID 39309002)
- ROS formation [mitochondria] stimulates MAPT [mitochondria]
- ROS formation [mitochondria] -| Na/K-channel functioning (PMID 39309002)
- Oxidative stress [mitochondria] stimulates Neuroinflammation [mitochondria]
- Oxidative stress [mitochondria] stimulates Neuronal dysfunction
- Na/K-channel functioning -| Neuronal hyperexcitability
- ATP production -| Neuronal hyperexcitability (PMID 39309002)
- ATP production stimulates Na/K-channel functioning
- Epileptogenic insults stimulates Misfolded protein accumulation [endoplasmic reticulum] (PMID 32841895)
- Misfolded protein accumulation [endoplasmic reticulum] stimulates ER stress [endoplasmic reticulum] (PMID 32841895)
- SCN2A stimulates Na+ channel functioning (PMID 37578743)
- SPTBN4 stimulates ANK3 (PMID 33772159)
- SPTBN4 stimulates KCNQ2 clustering
- EIF2AK3 => EIF2AK3
- EIF2AK3 => EIF2AK3 (stimulated by ER stress [endoplasmic reticulum]; PMID 32841895)

Gene products (24): SCN5A, DDIT3, CSNK2A2, ATF4, KCNQ2, SEMA3A, SPTAN1, DNM1L, PRICKLE1, EIF2AK3, SPTBN4, ANK3, ANK2, BRSK2, EIF2A, BRSK1, ATF6, MAPT, CSNK2A1, L1CAM, CSNK2B, SNAP25, PRRT2, SCN2A

Pathway name: ANK2 pathway in epilepsy development
Organism: Homo sapiens. WikiPathways WP5557.
Classified as: disease pathway; epilepsy

This pathway describes the molecular pathway around the protein ANK2. Mutations in ANK2 can cause a severe genetic disorder with epilepsy.

Diagram labels: Neuron; Plasma membrane; Soma; Nucleus; Presynaptic vesicle; Axon initial segment; Autophosphorylation
Notes on components:
- DDIT3: Also known as CHOP
- SPTAN1: Pathogenic SPTAN1 (human gene encoding spectrin) variants cause early infantile epileptic encephalopathy type 5, an infantile epileptic encephalopathy with diffuse hypomyelination, brain atrophy and developmental retardation. Subsequent studies of these human variants, as well as studies using mice with conditional knockout of spectrin all show disruptions in AIS structure and neuronal excitability so, SPTAN1 maintains AIS integrity and supports Na-channel organization and neuronal excitability in normal states.
- EIF2AK3: Also known as PERK
- SPTBN4: SPTBN4 dysfunction causes disrupted KCNQ2 clustering, which normally regulates potassium currents and controls neuronal excitability. this therefore leads to epileptic dischanrges and seizures
- BRSK2: AKA SadB kinase
- BRSK1: AKA SadA kinase
- MAPT: MAPT (microtubule associated protein Tau)
- ANKB440 (ANK2): Giant ankyrin-B (gAnkB)
- SCN2A: if you have a LoF of scn2a-> dendritic excitability decreases due to impaired sodium influx. If yu have a GoF, dendritic excitability increases
References:
- Yoon S et al. (2025) Roles of ANK2/ankyrin-B in neurodevelopmental disorders: Isoform functions and implications for autism spectrum disorder and epilepsy. Curr Opin Neurobiol. PMID 39631164.
- Buelow M et al. (2021) Novel bi-allelic variants expand the SPTBN4-related genetic and phenotypic spectrum. Eur J Hum Genet. PMID 33772159
- Huang CY et al. (2018) Axon initial segments: structure, function, and disease. Ann N Y Acad Sci. PMID 29749636
- Zhuang W et al. (2023) CTNNB1 in neurodevelopmental disorders. Front Psychiatry. PMID 37009120
- Chen Y et al. (2023) Epilepsy gene prickle ensures neuropil glial ensheathment through regulating cell adhesion molecules. iScience. PMID 36582832
- Di Meo D et al. (2021) The balance of mitochondrial fission and fusion in cortical axons depends on the kinases SadA and SadB. Cell Rep. PMID 34936879
- Davis JQ et al. (1994) Ankyrin binding activity shared by the neurofascin/L1/NrCAM family of nervous system cell adhesion molecules. J Biol Chem. PMID 7961622
- Wolff M et al. (2019) Phenotypic spectrum and genetics of SCN2A-related disorders, treatment options, and outcomes in epilepsy and beyond. Epilepsia. PMID 31904126
- Teunissen MWA et al. (2023) ANK2 loss-of-function variants are associated with epilepsy, and lead to impaired axon initial segment plasticity and hyperactive network activity in hiPSC-derived neuronal networks. Hum Mol Genet. PMID 37195288
- Yoon S et al. (2023) Early developmental deletion of forebrain Ank2 causes seizure-related phenotypes by reshaping the synaptic proteome. Cell Rep. PMID 37428632
- Mohler PJ et al. . PMID 15579534
- Chen K et al. (2020) Giant ankyrin-B suppresses stochastic collateral axon branching through direct interaction with microtubules. J Cell Biol. PMID 32640013
- Xie W et al. (2024) Unraveling the nexus of age, epilepsy, and mitochondria: exploring the dynamics of cellular energy and excitability. Front Pharmacol. PMID 39309002
- Di Meo D et al. (2021) The balance of mitochondrial fission and fusion in cortical axons depends on the kinases SadA and SadB. Cell Rep. PMID 34936879.
- Thompson CH et al. (2023) Epilepsy-associated SCN2A (NaV1.2) variants exhibit diverse and complex functional properties. J Gen Physiol. PMID 37578743
- Fu J et al. (2020) The roles of ER stress in epilepsy: Molecular mechanisms and therapeutic implications. Biomed Pharmacother. PMID 32841895
- Nobile C et al. (2014) PRRT2: a major cause of infantile epilepsy and other paroxysmal disorders of childhood. Prog Brain Res. PMID 25194488
- Yoon S et al. (2025) Roles of ANK2/ankyrin-B in neurodevelopmental disorders: Isoform functions and implications for autism spectrum disorder and epilepsy. Curr Opin Neurobiol. PMID 39631164